growth factor vegf family
Organism: Homo sapiens
Source: ICELLNET, functional category of intercellular communication
Parent category: ligand

Members (7):
- DCN, GREM1, PGF, VEGFA, VEGFB, VEGFC, VEGFD